Pathway: L-proline biosynthesis
Organism: Parabacteroides distasonis (strain ATCC 8503 / DSM 20701 / CIP 104284 / JCM 5825 / NCTC 11152)

Class: Amino-acid biosynthesis

Sub-pathway: L-glutamate 5-semialdehyde from L-glutamate
Step 2 of 2: Gamma-glutamyl phosphate reductase, gene proA (BDI_2257), UniProt A6LE74, EC 1.2.1.41
  L-glutamate 5-semialdehyde + phosphate + NADP(+) = L-glutamyl 5-phosphate + NADPH + H(+) [RHEA:19541]
  Location: Cytoplasm
  Function: Catalyzes the NADPH-dependent reduction of L-glutamate 5-phosphate into L-glutamate 5-semialdehyde and phosphate. The product spontaneously undergoes cyclization to form 1-pyrroline-5-carboxylate.
  Evidence for the pathway: by sequence model
